Adenosylcobalamin biosynthesis in Salmonella agona (strain SL483)

Class: Cofactor biosynthesis

Member: Cobalt transport protein CbiN, gene cbiN (SeAg_B2144), UniProt B5EWY8
  Location: Cell inner membrane; Multi-pass membrane protein
  Function: Part of the energy-coupling factor (ECF) transporter complex CbiMNOQ involved in cobalt import.
  Evidence for the pathway: by sequence model
Member: Cobyric acid synthase, gene cobQ (SeAg_B2141), UniProt B5EWY5
  Function: Catalyzes amidations at positions B, D, E, and G on adenosylcobyrinic A,C-diamide. NH(2) groups are provided by glutamine, and one molecule of ATP is hydrogenolyzed for each amidation.
  Evidence for the pathway: by sequence model

Sub-pathway: precorrin-2 from uroporphyrinogen III
Step 1 of 1: Siroheme synthase, gene cysG (SeAg_B3675), UniProt B5F8J0, EC 2.1.1.107, 1.3.1.76, 4.99.1.4
  uroporphyrinogen III + 2 S-adenosyl-L-methionine = precorrin-2 + 2 S-adenosyl-L-homocysteine + H(+) [RHEA:32459]
  precorrin-2 + NAD(+) = sirohydrochlorin + NADH + 2 H(+) [RHEA:15613]
  siroheme + 2 H(+) = sirohydrochlorin + Fe(2+) [RHEA:24360]
  Evidence for the pathway: by sequence model

Sub-pathway: sirohydrochlorin from precorrin-2
Step 1 of 1: Siroheme synthase, gene cysG (SeAg_B3675), UniProt B5F8J0, EC 2.1.1.107, 1.3.1.76, 4.99.1.4
  uroporphyrinogen III + 2 S-adenosyl-L-methionine = precorrin-2 + 2 S-adenosyl-L-homocysteine + H(+) [RHEA:32459]
  precorrin-2 + NAD(+) = sirohydrochlorin + NADH + 2 H(+) [RHEA:15613]
  siroheme + 2 H(+) = sirohydrochlorin + Fe(2+) [RHEA:24360]
  Function: Multifunctional enzyme that catalyzes the SAM-dependent methylations of uroporphyrinogen III at position C-2 and C-7 to form precorrin-2 via precorrin-1. Then it catalyzes the NAD-dependent ring dehydrogenation of precorrin-2 to yield sirohydrochlorin. Finally, it catalyzes the ferrochelation of sirohydrochlorin to yield siroheme.
  Evidence for the pathway: by sequence model

Sub-pathway: cob(II)yrinate a,c-diamide from sirohydrochlorin (anaerobic route)
Step 6 of 10: Cobalt-precorrin-5B C(1)-methyltransferase, gene cbiD (SeAg_B2154), UniProt B5EWZ8, EC 2.1.1.195
  Co-precorrin-5B + S-adenosyl-L-methionine = Co-precorrin-6A + S-adenosyl-L-homocysteine [RHEA:26285]
  Function: Catalyzes the methylation of C-1 in cobalt-precorrin-5B to form cobalt-precorrin-6A.
  Evidence for the pathway: by sequence model
